Relations of Homo sapiens CPT1A in Comparative Toxicogenomics Database, through Pathway Commons
Pathway Commons computed the links between genes from records about chemicals. Many just mean that two genes share a chemical or a treatment in the cited papers.

CPT1A controls consumption of diquat [PMID 31040181]; paraquat [PMID 31040181].
CPT1A has its expression controlled by EPAS1 [PMID 24503013, 30334557]; HIF1A [PMID 24503013]; IL1B [PMID 32613381]; INS [PMID 28628672, 32613381]; NOG [PMID 27188386]; NR1H4 [PMID 27939985]; NR1I2; PPARA [PMID 7892212, 12505311, 16197558, 19710929, 28242381, 30553767]; PPARD [PMID 16197558]; TNF [PMID 30547786, 32613381]; TP53.
CPT1A is affected by (R,R,R)-alpha-tocopherol [PMID 17936189]; 1,1-Bis(4-hydroxyphenyl)ethane [PMID 32763284]; 1,4-benzoquinone [PMID 32478940]; 2,2',5,5'-tetrachlorobiphenyl [PMID 36804509]; 2,3,7,8-tetrachlorodibenzodioxine [PMID 16054898, 16960034, 17555868, 20106945, 21632981, 22298810]; 2-amino-14,16-dimethyloctadecan-3-ol [PMID 32044396]; 2-amino-2-deoxy-D-galactopyranose [PMID 17936189]; 2-palmitoylglycerol [PMID 37199045]; 3,3',5-triiodo-L-thyronine [PMID 23209300, 34902352]; 3-isobutyl-1-methyl-7H-xanthine [PMID 28628672]; 4,4'-sulfonyldiphenol [PMID 28628672, 31601247]; AICA ribonucleotide [PMID 24465016, 25743752, 33070465]; Aflatoxin B2 alpha [PMID 30157460]; Arsenic Trioxide [PMID 22521957]; Bisphenol B [PMID 34186270]; CGP 52608 [PMID 28238834]; Carnitine [PMID 16283381, 16362726, 32478940]; Clofop [PMID 16197558]; DDE [PMID 28397872]; Delta(9)-tetrahydrocannabinol [PMID 18454173, 30553767]; GW 4064 [PMID 30611723]; GW 501516 [PMID 16197558]; GW 7647 [PMID 19631232, 22465071, 27226639, 30611723, 31676336]; Glucose [PMID 32613381, 36156098]; Gold [PMID 28433809].
CPT1A is affected by Muraglitazar [PMID 24534255]; N(alpha)-methyl-L-tryptophan [PMID 31054353]; N-methyl-4-phenylpyridinium [PMID 24810058]; Phosphorus [PMID 17715259]; Resveratrol [PMID 18755807, 21109418, 23209300, 25943029]; Rosiglitazone [PMID 21515302, 24534255, 25572481, 32613381]; Sodium oleate [PMID 32613381]; Tesaglitazar [PMID 24534255]; Tris(2-ethylhexyl) phosphate [PMID 30966736]; acetylsalicylic acid [PMID 25743752]; aflatoxin B1 [PMID 30157460]; all-trans-retinoic acid [PMID 33167477]; alpha-linolenic acid [PMID 7892212, 12505311, 15307955, 19710929]; amiodarone [PMID 29248575]; arachidonic acid [PMID 15307955]; artenimol [PMID 27939985]; benzamides [PMID 28242381]; benzbromarone [PMID 25108121]; benzo[a]pyrene [PMID 19770486, 21632981, 21871943, 22316170, 25690898, 27901495 and 1 more]; benzo[e]pyrene [PMID 30157460]; bezafibrate [PMID 11527545, 16574099, 18787029, 19124612, 19682441, 21640707 and 5 more]; bifenthrin [PMID 29554630]; bisphenol A [PMID 20678512, 23399309, 25112833, 25181051, 25748669, 27685785 and 9 more]; bisphenol F [PMID 34186270]; cadmium dichloride [PMID 26472689].
CPT1A is affected by cannabidiolic acid [PMID 30611848]; cannabigerol [PMID 30611848]; cannabigerolic acid [PMID 30611848]; capsaicin [PMID 21745629]; clofibrate [PMID 11171094, 16362726, 16896063, 17363680, 17495091, 19124612 and 5 more]; clofibric acid [PMID 21214675]; cortisol [PMID 30776459]; daidzein [PMID 16362726]; dexamethasone [PMID 28628672]; diclofenac [PMID 19022234]; dioxygen [PMID 24503013, 34648812]; docosahexaenoic acid [PMID 15307955]; dorsomorphin [PMID 27188386]; doxorubicin [PMID 16283381, 26873546, 29803840, 31768571]; entinostat [PMID 26272509, 27188386]; ethanol [PMID 18755807, 19637192, 20637825, 24146112, 25455889, 27795452 and 6 more]; exendin-4 [PMID 30253173]; farnesol [PMID 30611723]; fenofibrate [PMID 16595124, 17070643, 17118139, 19124612, 24534255, 24735863 and 5 more]; flame retardant [PMID 27219277]; formaldehyde [PMID 23649840]; gadolinium atom [PMID 34878122]; genistein [PMID 16362726]; hexadecanoic acid [PMID 7892212, 12505311, 19710929, 21745629, 25048947, 26655953 and 4 more]; indometacin [PMID 28628672].
CPT1A is affected by isosilybin [PMID 36347319]; ivermectin [PMID 30738135, 32959892]; leflunomide [PMID 19751817, 24136188, 28988120, 29427785]; mercury dibromide [PMID 26272509, 27188386]; methapyrilene [PMID 30157460]; methotrexate [PMID 17400583]; obeticholic acid [PMID 26655953, 27939613, 27939985]; oleic acid [PMID 11171094, 18565938, 24534255, 25048947, 30547786, 30611723 and 2 more]; orlistat [PMID 30667213]; osthole [PMID 19682441]; p-chloromercuribenzoic acid [PMID 26272509, 27188386]; paclitaxel [PMID 30667213, 34648812]; paricalcitol [PMID 17715259]; perflubutane [PMID 23567314]; perfluorobutyric acid [PMID 23567314]; perfluorodecanoic acid [PMID 23567314]; perfluorododecanoic acid [PMID 23567314]; perfluoroheptanoic acid [PMID 23567314]; perfluorohexanesulfonic acid [PMID 23567314]; perfluorohexanoic acid [PMID 23567314]; perfluorononanoic acid [PMID 22648072, 23567314, 32588087]; perfluorooctane-1-sulfonic acid [PMID 18692542, 23567314, 27153767, 36864359]; perfluorooctanoic acid [PMID 17383973, 17681415, 19162173, 19429403, 23567314, 23978341 and 11 more]; perfluoroundecanoic acid [PMID 23567314]; permethrin [PMID 30738135].
CPT1A is affected by phenylmercury acetate [PMID 26272509, 27188386]; pioglitazone [PMID 32613381]; pirinixic acid [PMID 11527545, 15777286, 16282640, 17118139, 17426115, 18301758 and 11 more]; poly(ethylene imine) [PMID 28433809]; procyanidin B1 [PMID 22227333]; quercetin [PMID 21632981]; rotenone [PMID 28374803, 29955902]; saroglitazar [PMID 32613381]; silicon dioxide [PMID 25351596]; sodium arsenite [PMID 26151952, 28589171, 30334557, 31532247, 34032870]; sodium dodecyl sulfate [PMID 31734321]; sorafenib [PMID 32918399]; tetrahydropalmatine [PMID 20109541]; tributyl phosphate [PMID 30966736]; triclosan [PMID 30510588]; triphenyl phosphate [PMID 30966736]; tris(2-butoxyethyl) phosphate [PMID 29024780]; tris(2-chloroethyl) phosphate [PMID 30966736]; troglitazone [PMID 19022234, 21515302, 25572481]; urea [PMID 15798002]; valproic acid [PMID 17292431, 19224547, 20371285, 23179753, 24935251, 25979313 and 5 more]; zoledronic acid [PMID 28871336].
CPT1A is in a complex with RORA.